5-hydroxy-6,8,11,14-eicosatetraenoic acid
Homo sapiens, Comparative Toxicogenomics Database, MeSH C022022

5-hydroxy-6,8,11,14-eicosatetraenoic acid results in increased activity of protein:
- EPHX2, NFKB1, RELA (PMID 25600587)

5-hydroxy-6,8,11,14-eicosatetraenoic acid results in increased phosphorylation of protein:
- MAPK1, MAPK3 (PMID 25600587)

5-hydroxy-6,8,11,14-eicosatetraenoic acid results in increased expression of mRNA:
- NPPB (PMID 25600587)

Interactions in context:
- ALOX5 protein results in increased chemical synthesis of 5-hydroxy-6,8,11,14-eicosatetraenoic acid (PMID 18295198)
- APP protein modified form results in increased secretion of 5-hydroxy-6,8,11,14-eicosatetraenoic acid (PMID 28721267)
- CNB 001 inhibits the reaction [APP protein modified form results in increased secretion of 5-hydroxy-6,8,11,14-eicosatetraenoic acid] (PMID 28721267)
- Dronabinol inhibits the reaction [APP protein modified form results in increased secretion of 5-hydroxy-6,8,11,14-eicosatetraenoic acid] (PMID 28721267)
- L 685458 inhibits the reaction [APP protein modified form results in increased secretion of 5-hydroxy-6,8,11,14-eicosatetraenoic acid] (PMID 28721267)

Effects on cell and tissue processes:
- 5-hydroxy-6,8,11,14-eicosatetraenoic acid affects arachidonic acid metabolic process, in Heart Ventricles, Myocytes, Cardiac, Cells, Cultured (PMID 25600587)
- [5-hydroxy-6,8,11,14-eicosatetraenoic acid affects arachidonic acid metabolic process] which results in increased chemical synthesis of 11,12-dihydroxyeicosatetraenoic acid, in Heart Ventricles, Myocytes, Cardiac, Cells, Cultured (PMID 25600587)
- [5-hydroxy-6,8,11,14-eicosatetraenoic acid affects arachidonic acid metabolic process] which results in increased chemical synthesis of 14,15-dihydroxyeicosatrienoic acid, in Heart Ventricles, Myocytes, Cardiac, Cells, Cultured (PMID 25600587)
- ACSL4 protein affects the reaction [[sodium arsenite affects arachidonic acid metabolic process] which results in increased abundance of 5-hydroxy-6,8,11,14-eicosatetraenoic acid], in Fetus, Liver, Cell Line (PMID 32593899)
- [aseanostatin P5 affects arachidonic acid metabolic process] which results in decreased abundance of 5-hydroxy-6,8,11,14-eicosatetraenoic acid, in PC-3 Cells (PMID 12712407)
- MFN2 protein affects the reaction [[sodium arsenite affects arachidonic acid metabolic process] which results in increased abundance of 5-hydroxy-6,8,11,14-eicosatetraenoic acid], in Fetus, Liver, Cell Line (PMID 32593899)
- Rosiglitazone inhibits the reaction [[sodium arsenite affects arachidonic acid metabolic process] which results in increased abundance of 5-hydroxy-6,8,11,14-eicosatetraenoic acid], in Fetus, Liver, Cell Line (PMID 32593899)
- [sodium arsenite affects arachidonic acid metabolic process] which results in increased abundance of 5-hydroxy-6,8,11,14-eicosatetraenoic acid, in Fetus, Liver, Cell Line (PMID 32593899)
- 5-hydroxy-6,8,11,14-eicosatetraenoic acid analog promotes the reaction [APP protein modified form results in decreased cellular metabolic process], in Neurons, Cell Line, Tumor (PMID 28721267)
- 5-hydroxy-6,8,11,14-eicosatetraenoic acid promotes the reaction [APP protein modified form results in decreased cellular metabolic process], in Neurons, Cell Line, Tumor (PMID 28721267)
- 5-hydroxy-6,8,11,14-eicosatetraenoic acid inhibits the reaction [aseanostatin P5 results in increased positive regulation of apoptotic process], in PC-3 Cells (PMID 12712407)
- 5-hydroxy-6,8,11,14-eicosatetraenoic acid results in increased positive regulation of cardiac muscle hypertrophy, in Heart Ventricles, Myocytes, Cardiac, Cells, Cultured (PMID 25600587)
- 5-hydroxy-6,8,11,14-eicosatetraenoic acid results in increased positive regulation of ERK1 and ERK2 cascade, in Heart Ventricles, Myocytes, Cardiac, Cells, Cultured (PMID 25600587)
- 5-hydroxy-6,8,11,14-eicosatetraenoic acid results in increased positive regulation of NF-kappaB transcription factor activity, in Heart Ventricles, Myocytes, Cardiac, Cells, Cultured (PMID 25600587)
